Mmachc (MGI:MGI:1914346)
Organism: Mus musculus
Type: Gene Ontology causal activity model

Other statements:
- Mmachc (located in mitochondrion) [PMID 18614015]